# Mgm1p/Ugo1p/Fzo1p complex
Organism: Saccharomyces cerevisiae S288C
Source: CYC2008 curated catalogue

Subunits:
- FZO1
- MGM1
- UGO1

Method: Affinity Capture-Western
References: PMID 15087460